Text mining of the figure suggests these Homo sapiens genes: SCAP, NLRP3, IL16

Caption: SREBP pathway mediated NLRP3 inflammasome activation. ER stress activates the SREBP pathway to maintain lipid homeostasis. NLRP3 associates with SCAP-SREBP-2 to form a ternary complex which translocates from the ER to the Golgi, where the complex is cleaved by S1P and S2P. The cleaved NLRP3 can be used for inflammasome assembly. SREBP-2, on the other hand, stimulates NOX2 and NLRP3 expression transcriptionally which in turn affects the inflammasome activation process. As an important ER stress factor, BiP overexpression affects ER lipid metabolism via significantly inhibiting SREBP-2 and downstream target gene expression. SREBP: sterol regulatory element-binding protein; NLRP3: nucleotide-binding oligomerization domain-like receptor family, pyrin domain-containing 3; ER: endoplasmic reticulum; SCAP: SREBP cleavage-activating protein; S1P: site 1 protease; S2P: site 2 protease; NOX2: NADPH oxidase 2; BiP: binding protein.
Paper: ER Stress Activates the NLRP3 Inflammasome: A Novel Mechanism of Atherosclerosis. Xinnong Chen, et al. Oxid Med Cell Longev. 2019;2019:3462530. PMC6800950, F4
Pathway figure: SREBP pathway mediated NLRP3 inflammasome activation
